MNXR187433: mannosyl-oligosaccharide alpha-1,3-glucosidase

Reaction: alpha-D-glucose (MNXM1105027) + GlcMan9(GlcNAc)2-[protein] (MNXM743895) = N(4)-(alpha-D-Glc-(1->3)-alpha-D-Glc-(1->3)-alpha-D-Man-(1->2)-alpha-D-Man-(1->2)-alpha-D-Man-(1->3)-[alpha-D-Man-(1->2)-alpha-D-Man-(1->3)-[alpha-D-Man-(1->2)-alpha-D-Man-(1->6)]-alpha-D-Man-(1->6)]-beta-D-Man-(1->4)-beta-D-GlcNAc-(1->4)-beta-D-GlcNAc)-L-Asn residue (MNXM63408) + H2O (WATER)
Mass and charge balanced.
Compounds:
- alpha-D-glucose (MNXM1105027; chebi:17925), C6H12O6, charge 0, SMILES OC[C@H]1O[C@H](O)[C@H](O)[C@@H](O)[C@@H]1O
- GlcMan9(GlcNAc)2-[protein] (MNXM743895; metacycM:GlcMan9GlcNAc2-proteins), C80H132N4O62*2, charge 0, SMILES [*]N[C@@H](CC(=O)N[C@@H]1O[C@H](CO)[C@@H](O[C@@H]2O[C@H](CO)[C@@H](O[C@@H]3O[C@H](CO[C@H]4O[C@H](CO[C@H]5O[C@H](CO)[C@@H](O)[C@H](O)[C@@H]5O[C@H]5O[C@H](CO)[C@@H](O)[C@H](O)[C@@H]5O)[C@@H](O)[C@H](O[C@H]5O[C@H](CO)[C@@H](O)[C@H](O)[C@@H]5O[C@H]5O[C@H](CO)[C@@H](O)[C@H](O)[C@@H]5O)[C@@H]4O)[C@@H](O)[C@H](O[C@H]4O[C@H](CO)[C@@H](O)[C@H](O)[C@@H]4O[C@H]4O[C@H](CO)[C@@H](O)[C@H](O)[C@@H]4O[C@H]4O[C@H](CO)[C@@H](O)[C@H](O[C@H]5O[C@H](CO)[C@@H](O)[C@H](O)[C@H]5O)[C@@H]4O)[C@@H]3O)[C@H](O)[C@H]2NC(C)=O)[C@H](O)[C@H]1NC(C)=O)C([*])=O
- N(4)-(alpha-D-Glc-(1->3)-alpha-D-Glc-(1->3)-alpha-D-Man-(1->2)-alpha-D-Man-(1->2)-alpha-D-Man-(1->3)-[alpha-D-Man-(1->2)-alpha-D-Man-(1->3)-[alpha-D-Man-(1->2)-alpha-D-Man-(1->6)]-alpha-D-Man-(1->6)]-beta-D-Man-(1->4)-beta-D-GlcNAc-(1->4)-beta-D-GlcNAc)-L-Asn residue (MNXM63408; chebi:59082), C86H142N4O67*2, charge 0, SMILES [*]N[C@@H](CC(=O)N[C@@H]1O[C@H](CO)[C@@H](O[C@@H]2O[C@H](CO)[C@@H](O[C@@H]3O[C@H](CO[C@H]4O[C@H](CO[C@H]5O[C@H](CO)[C@@H](O)[C@H](O)[C@@H]5O[C@H]5O[C@H](CO)[C@@H](O)[C@H](O)[C@@H]5O)[C@@H](O)[C@H](O[C@H]5O[C@H](CO)[C@@H](O)[C@H](O)[C@@H]5O[C@H]5O[C@H](CO)[C@@H](O)[C@H](O)[C@@H]5O)[C@@H]4O)[C@@H](O)[C@H](O[C@H]4O[C@H](CO)[C@@H](O)[C@H](O)[C@@H]4O[C@H]4O[C@H](CO)[C@@H](O)[C@H](O)[C@@H]4O[C@H]4O[C@H](CO)[C@@H](O)[C@H](O[C@H]5O[C@H](CO)[C@@H](O)[C@H](O[C@H]6O[C@H](CO)[C@@H](O)[C@H](O)[C@H]6O)[C@H]5O)[C@@H]4O)[C@@H]3O)[C@H](O)[C@H]2NC(C)=O)[C@H](O)[C@H]1NC(C)=O)C([*])=O
- H2O (WATER; mnx:WATER), H2O, charge 0, SMILES [H]O[H]
EC numbers: 3.2.1.207 (mannosyl-oligosaccharide alpha-1,3-glucosidase)

The same reaction in each source database:
- MetaCyc RXN-18907: Glc2Man9(GlcNAc)2-[protein] + H2O => GlcMan9(GlcNAc)2-[protein] + alpha-D-glucopyranose
- ModelSEED rxn47425: H2O + Glc2Man9GlcNAc2-proteins = alpha-D-Glucose + GlcMan9GlcNAc2-proteins
